Reaction: S-adenosyl-L-homocysteine + H(+) + 2',3'-O-methyl-rhamnosyl tetracyclic spinosyn pseudoaglycone = S-adenosyl-L-methionine + 2'-O-methyl-rhamnosyl tetracyclic spinosyn pseudoaglycone
Mass and charge balanced.

The same reaction in each source database:
- MetaCyc: S-adenosyl-L-methionine + 2'-O-methyl-rhamnosyl tetracyclic spinosyn pseudoaglycone => 2',3'-O-methyl-rhamnosyl tetracyclic spinosyn pseudoaglycone + S-adenosyl-L-homocysteine + H+
- ModelSEED: S-Adenosyl-L-methionine + (2R,3aS,5aR,5bS,9S,13S,14R,16aS,16bR)-2- {[(3R,4R,5R,6S)-4,5-dihydroxy-3-methoxy-6-methyloxan-2-yl]oxy}-9-ethyl-13-hydroxy-14-methyl-1H,2H,3H,3aH,5aH,5bH,6H,7H,9H,10H,11H,12H,13H,14H,15H,16aH,16bH-as-indaceno[3,2-d]oxacyclododecane-7,15-dione = S-Adenosyl-homocysteine + H+ + (2R,3aS,5aR,5bS,9S,13S,14R,16aS,16bR)-9-ethyl-13-hydroxy-2-{[(3R,4R,5S,6S)-5-hydroxy-3,4-dimethoxy-6-methyloxan-2-yl]oxy}-14-methyl-1H,2H,3H,3aH,5aH,5bH,6H,7H,9H,10H,11H,12H,13H,14H,15H,16aH,16bH-as-indaceno[3,2-d]oxacyclododecane-7,15-dione

Names: spinosyn 3'-O-methyltransferase

Source identifiers: MetaCyc RXN-13632, ModelSEED rxn42896
MetaNetX MNXR118215
